A drug

[Properties]
- Formula: C24H26O4
- Exact mass: 378.1831
- Mol weight: 378.46

[Efficacy]
- Replenisher (estrogen)

[Interactions]
- Drug interaction

[Class]
- Hormonal agent
- DG01986  Estrogen

This drug is Estrofurate (USAN/INN).
KEGG drug D04069

[Classification]
- Drug groups > Hormonal agent > DG01986  Estrogen

[Comment]
- Estrogen

[Cross-references]
- CAS: 10322-73-3
- PubChem: 47206026
- LigandBox: D04069
- NIKKAJI: J9.813B
